One subsystem of Staphylococcus aureus N315 (BioModels MODEL2007150001), a genome-scale metabolic model of Staphylococcus aureus: 11 reactions and 6 genes.
The model assigns no subsystems; reactions are grouped by the KEGG pathway of their KEGG reaction, so a group may be only a fragment of its pathway.

1. acetaldehyde:NAD+ oxidoreductase (CoA-acetylating), EC 1.2.1.10
   Acetaldehyde + CoA + NAD+ <=> Acetyl-CoA + NADH + H+  (cytosol)
   Genes: SA0143

2. Succinyl-CoA:acetyl-CoA C-acyltransferase, EC 2.3.1.16, 2.3.1.174
   Succinyl-CoA + Acetyl-CoA <=> CoA + 3-Oxoadipyl-CoA  (cytosol)
   Genes: SA0223

3. (S)-3-hydroxyacyl-CoA:NAD+ oxidoreductase, EC 1.1.1.35, 1.1.1.157
   (3S)-3-Hydroxyadipyl-CoA + NAD+ <=> 3-Oxoadipyl-CoA + NADH + H+  (cytosol)
   Genes: SA0224

4. Acetyl-CoA:L-phenylalanine N-acetyltransferase, EC 2.3.1.53
   Acetyl-CoA + L-Phenylalanine <=> CoA + N-Acetyl-L-phenylalanine  (cytosol)

5. Phenylacetaldehyde:NAD+ oxidoreductase, EC 1.2.1.5, 1.2.1.39
   Phenylacetaldehyde + NAD+ + H2O <=> Phenylacetic acid + NADH + H+  (cytosol)

6. Aldehyde:NADP+ oxidoreductase, EC 1.2.1.5
   Phenylacetaldehyde + NADP+ + H2O <=> Phenylacetic acid + NADPH  (cytosol)

7. L-Phenylalanine:2-oxoglutarate aminotransferase, EC 2.6.1.1, 2.6.1.5, 2.6.1.9, 2.6.1.57
   L-Phenylalanine + 2-Oxoglutarate <=> Phenylpyruvate + L-Glutamate  (cytosol)
   Genes: SA0679 or SA2469

8. D-Phenylalanine:2-oxoglutarate aminotransferase, EC 2.6.1.21
   D-Phenylalanine + 2-Oxoglutarate <=> Phenylpyruvate + D-Glutamate  (cytosol)
   Genes: SA1571

9. (3S)-3-hydroxyacyl-CoA hydro-lyase, EC 4.2.1.17
   5-Carboxy-2-pentenoyl-CoA + H2O <=> (3S)-3-Hydroxyadipyl-CoA  (cytosol)

10. 2,3-dihydroxycinnamate dehydrogenase, EC 1.3.1.87
   cis-3-(3-Carboxyethenyl)-3,5-cyclohexadiene-1,2-diol + NAD+ <=> trans-2,3-Dihydroxycinnamate + NADH + H+  (cytosol)

11. 2,3-dihydroxyphenylpropionate dehydrogenase, EC 1.3.1.87
   cis-3-(Carboxy-ethyl)-3,5-cyclo-hexadiene-1,2-diol + NAD+ <=> 3-(2,3-Dihydroxyphenyl)propanoate + NADH + H+  (cytosol)

Subsystem: Phenylalanine metabolism